MNXR167853: reaction in the MetaNetX namespace

Reaction: 1-hexadecanoylglycerone 3-phosphate + hexadecan-1-ol = hexadecanoate + 1-O-hexadecylglycerone 3-phosphate + H(+)
Mass and charge balanced.

The same reaction in each source database:
- Rhea 40659: 1-hexadecanoylglycerone 3-phosphate + hexadecan-1-ol = 1-O-hexadecylglycerone 3-phosphate + hexadecanoate + H(+)
